MetJ regulon
Idiomarina baltica OS145, RegPrecise 3

Biological process: Methionine metabolism; Methionine biosynthesis
Effector: S-adenosylmethionine
Regulator family: MetJ
Regulator locus tag: OS145_09123
Regulog: MetJ - Alteromonadales
Regulator type: Transcription factor
Regulation mode: repressor
Size: 7 genes in 6 operons
Method: comparative genomics reconstruction; positions are relative to the first gene's start codon

Regulated operons:
Operon metX-metY
  Site: GGACGTCT-(0)-AAACATCT at -77 (score 7.5)
  metX (OS145_04750): Homoserine O-acetyltransferase (EC 2.3.1.31)
  metY (OS145_04755): O-acetylhomoserine sulfhydrylase (EC 2.5.1.49) / O-succinylhomoserine sulfhydrylase (EC 2.5.1.48)
Operon metT
  Sites: AGCTATAT-(0)-AAACTTCT at -58 (score 5.4); AAACTTCT-(0)-GGACGTCT at -50 (score 6.7)
  metT (OS145_08567): Methionine transporter MetT, NhaC antiporter family
Operon metL
  Site: ATCCGTCT-(0)-AGATGGCT at -97 (score 6.6)
  metL (OS145_09128): Aspartokinase (EC 2.7.2.4) / Homoserine dehydrogenase (EC 1.1.1.3)
Operon metK
  Site: AGACTTTT-(0)-GGACGTCT at -99 (score 6.9)
  metK (OS145_07801): S-adenosylmethionine synthetase (EC 2.5.1.6)
Operon msrA
  Site: AGCCTTAT-(0)-AGACGTCC at -32 (score 6.5)
  msrA (OS145_04880): Peptide methionine sulfoxide reductase MsrA (EC 1.8.4.11)
Operon metJ
  Site: AGCCATCT-(0)-AGACGGAT at -93 (score 6.6)
  metJ (OS145_09123): S-adenosylmethionine-responsive transcriptional repressor MetJ
